A KEGG ortholog group

[Reactions catalysed]
* Hydrogen sulfide + Protein dithiol + 2 p-Benzoquinone <=> Protein-trisulfide + 2 Hydroquinone (R13227)

[Pathways]
* Sulfur metabolism (map00920)
* Metabolic pathways (map01100)
* Sulfur cycle (map01320)

[Modules]
* Dissimilatory sulfate reduction, sulfate => H2S (M00596)

This ortholog is [DsrC]-trisulfide reductase subunit J.
KEGG ortholog K27189
Symbol: dsrJ

[References]
* Pott AS and Dahl C. Sirohaem sulfite reductase and other proteins encoded by genes at the dsr locus of Chromatium vinosum are involved in the oxidation of intracellular sulfur. Microbiology 144 ( Pt 7):1881-94 (1998) PMID:9695921
* Venceslau SS et al. The "bacterial heterodisulfide" DsrC is a key protein in dissimilatory sulfur metabolism. Biochim Biophys Acta 1837:1148-64 (2014) doi:10.1016/j.bbabio.2014.03.007
